NPC2 (NPC intracellular cholesterol transporter 2, P61916), Homo sapiens

Lipid metabolism enzyme curated in SwissLipids (SLP:000000475). Curated reactions: 1.

1. cholesterol => cholesterol (RHEA:39748)